SR 11302
Danio rerio, Comparative Toxicogenomics Database, MeSH C106195

Interactions in context:
- SR 11302 inhibits the reaction [Tamoxifen results in increased expression of IGFBP1A mRNA] (PMID 26908177)
- SR 11302 inhibits the reaction [Tamoxifen results in increased expression of MMP13A mRNA] (PMID 26908177)
- SR 11302 inhibits the reaction [Tamoxifen results in increased expression of MMP9 mRNA] (PMID 26908177)
